Compound: 2-Pyrroline-2-carboxyl-[pcp]
KEGG compound C12482

## Properties
- Formula: C5H6NOSR

## Reactions
- L-Prolyl-[pcp] + 2 Electron-transferring flavoprotein <=> Pyrrole-2-carbonyl-[pcp] + 2 Reduced electron-transferring flavoprotein (R06747, EC 1.3.8.14)
- Pyrrole-2-carbonyl-[pcp] + Peptidyl-carrier protein <=> Pyrrole-2-carbonyl-[pcp] + Peptidyl-carrier protein (R06748)

## Pathways
- Novobiocin biosynthesis (ko00401)

## Cross-references
- PubChem: 582872
